# PI3K-Akt signaling pathway; MAPK signaling pathway
Organism: Homo sapiens
Source: CPAD, pathway category

Members (4):
ERBB2, GAS1, PSIP1, WT1